A KEGG ortholog group

Functional classification:
KEGG Orthology (KO) > Brite Hierarchies > Protein families: signaling and cellular processes > Secretion system
Secretion system > Type II secretion system > Type IVa pilus homolog protein

Name of this ortholog: pilus assembly protein HofP
KEGG ortholog K12291
Symbol: hofP

Genes in model organisms:
Escherichia coli K-12 MG1655: hofP

References:
Palchevskiy V and Finkel SE. Escherichia coli competence gene homologs are essential for competitive fitness and the use of DNA as a nutrient. J Bacteriol 188:3902-10 (2006) doi:10.1128/JB.01974-05
